Type: peptide

Targets:
1. ghrelin receptor [Ghsr] (agonist, full agonist; pKi 8.4; rat; PMID 11522606)
2. ghrelin receptor [GHSR] (agonist, full agonist; pKd 9.4; human; PMID 11522606)

Ligand: [125I][His9]ghrelin (human)